Regulon: SMb20717 regulon
Species: Rhizobium etli CFN 42
Database: RegPrecise 3
Biological process: Sugar utilization
Regulator family: LacI
Regulator locus tag: RHE_CH03647
Regulog: SMb20717 - Rhizobiales
Regulator type: Transcription factor
Regulation mode: repressor
Size: 4 genes in 2 operons
Method: comparative genomics reconstruction; positions are relative to the first gene's start codon

Regulated operons:
- SMb20717. Sites: TCATGTAAACCTTTACATCG at -131 (score 6.1); GCATGTAAAGGTTTACATCG at -110 (score 6.1). Genes: SMb20717 (RHE_CH03647): Transcriptional regulator, LacI family.
- SMb20718-SMb20719-SMb20720. Sites: CGATGTAAACCTTTACATGC at -179 (score 6.1); CGATGTAAAGGTTTACATGA at -158 (score 6.1). Genes: SMb20718 (RHE_CH03646): Sugar ABC transporter, ATP-binding protein; SMb20719 (RHE_CH03645): Sugar ABC transporter, inner membrane protein; SMb20720 (RHE_CH03644): Sugar ABC transporter, substrate-binding protein.
